# ensifentrine
Type: synthetic organic, approved drug

Targets:
- phosphodiesterase 3A [PDE3A] (inhibitor, inhibition; pIC50 9.4; human; PMID 16682455)
- phosphodiesterase 4A [PDE4A] (inhibitor, inhibition; pIC50 5.8; human; PMID 16682455)